Pathway: tetrahydrofolate interconversion
Organism: Prochlorococcus marinus (strain MIT 9312)

Class: One-carbon metabolism

Member: Bifunctional protein FolD, gene folD (PMT9312_1080), UniProt Q31AF6, EC 1.5.1.5, 3.5.4.9
  (6R)-5,10-methylene-5,6,7,8-tetrahydrofolate + NADP(+) = (6R)-5,10-methenyltetrahydrofolate + NADPH [RHEA:22812]
  (6R)-5,10-methenyltetrahydrofolate + H2O = (6R)-10-formyltetrahydrofolate + H(+) [RHEA:23700]
  Function: Catalyzes the oxidation of 5,10-methylenetetrahydrofolate to 5,10-methenyltetrahydrofolate and then the hydrolysis of 5,10-methenyltetrahydrofolate to 10-formyltetrahydrofolate.
  Evidence for the pathway: by sequence model
Member: Serine hydroxymethyltransferase, gene glyA (PMT9312_0260), UniProt Q31CS4, EC 2.1.2.1
  (6R)-5,10-methylene-5,6,7,8-tetrahydrofolate + glycine + H2O = (6S)-5,6,7,8-tetrahydrofolate + L-serine [RHEA:15481]
  Cofactors: pyridoxal 5'-phosphate
  Location: Cytoplasm
  Evidence for the pathway: by sequence model
